MNXR95984: R group artificial flux

Reaction: 4 (5Z,8Z,11Z,14Z)-eicosatetraenoyl-CoA (MNXM1104493) [side 1] + 8 FADH2 (MNXM1105762) [side 2] + CoA (MNXM727276) [side 2] + 8 NADPH (MNXM738702) [side 2] = 8 FAD (MNXM1364149) [side 2] + 5 R group 2 Coenzyme A (MNXM162348) [side 1] + 8 NADP(+) (MNXM5) [side 2]
Not balanced or not checked. Transport between compartments.
Compounds:
- (5Z,8Z,11Z,14Z)-eicosatetraenoyl-CoA (MNXM1104493; chebi:57368), C41H62N7O17P3S, charge -4, SMILES CCCCC/C=C\C/C=C\C/C=C\C/C=C\CCCC(=O)SCCNC(=O)CCNC(=O)[C@H](O)C(C)(C)COP(=O)([O-])OP(=O)([O-])OC[C@H]1O[C@@H](N2C=NC3=C2N=CN=C3N)[C@H](O)[C@@H]1OP(=O)([O-])[O-]
- FADH2 (MNXM1105762; chebi:58307), C27H33N9O15P2, charge -2, SMILES CC1=CC2=C(C=C1C)N(C[C@H](O)[C@H](O)[C@H](O)COP(=O)([O-])OP(=O)([O-])OC[C@H]1O[C@@H](N3C=NC4=C3N=CN=C4N)[C@H](O)[C@@H]1O)C1=C(N2)C(=O)NC(=O)N1
- CoA (MNXM727276; chebi:57287), C21H32N7O16P3S, charge -4, SMILES CC(C)(COP(=O)([O-])OP(=O)([O-])OC[C@H]1O[C@@H](N2C=NC3=C2N=CN=C3N)[C@H](O)[C@@H]1OP(=O)([O-])[O-])[C@@H](O)C(=O)NCCC(=O)NCCS
- NADPH (MNXM738702; chebi:57783), C21H26N7O17P3, charge -4, SMILES NC(=O)C1=CN([C@@H]2O[C@H](COP(=O)([O-])OP(=O)([O-])OC[C@H]3O[C@@H](N4C=NC5=C4N=CN=C5N)[C@H](OP(=O)([O-])[O-])[C@@H]3O)[C@@H](O)[C@H]2O)C=CC1
- FAD (MNXM1364149; chebi:57692), C27H33N9O15P2, charge 0, SMILES CC1=CC2=C(C=C1C)N(C[C@H](O)[C@H](O)[C@H](O)COP(=O)(O)OP(=O)(O)OC[C@H]1O[C@@H](N3C=NC4=C3N=CN=C4N)[C@H](O)[C@@H]1O)C1=NC(=O)NC(=O)C1=N2
- R group 2 Coenzyme A (MNXM162348; biggM:R2coa_cho)
- NADP(+) (MNXM5; chebi:58349), C21H25N7O17P3, charge -3, SMILES NC(=O)C1=CC=C[N+]([C@@H]2O[C@H](COP(=O)([O-])OP(=O)([O-])OC[C@H]3O[C@@H](N4C=NC5=C4N=CN=C5N)[C@H](OP(=O)([O-])[O-])[C@@H]3O)[C@@H](O)[C@H]2O)=C1

The same reaction in each source database:
- BiGG ARTFR206_cho (R group artificial flux): 2 Flavin adenine dinucleotide oxidized [mitochondrion] + 2 Nicotinamide adenine dinucleotide phosphate [mitochondrion] + 1.25 R group 2 Coenzyme A [cytosol] = 0.25 Coenzyme A [mitochondrion] + 2 Flavin adenine dinucleotide reduced [mitochondrion] + 2 H+ [mitochondrion] + 2 Nicotinamide adenine dinucleotide phosphate - reduced [mitochondrion] + C20:4-CoA [cytosol]
